# Pefloxacin (USAN/INN)
KEGG drug D02306
Also called: PFLX

Properties
- Formula: C17H20FN3O3
- Exact mass: 333.1489
- Mol weight: 333.3574

Efficacy
- Antibacterial, Nucleic acid biosynthesis inhibitor

Targets
- DNA gyrase
- topoisomerase IV

Interactions
- Drug interaction

Class
- Antibacterial
- DG01550  Quinolone
- DG01549  Fluoroquinolone

Classification
- Anatomical Therapeutic Chemical (ATC) classification > J ANTIINFECTIVES FOR SYSTEMIC USE > J01 ANTIBACTERIALS FOR SYSTEMIC USE > J01M QUINOLONE ANTIBACTERIALS > J01MA Fluoroquinolones > J01MA03 Pefloxacin
- Drug groups > Antibacterial > DG01550  Quinolone > DG01549  Fluoroquinolone > DG00618  Pefloxacin
- Antimicrobials > Antibacterials > Nucleic acid synthesis inhibitor > Fluoroquinolone

Comment
- ATC code: J01MA03
- Chemical structure group: DG00618

Cross-references
- CAS: 70458-92-3
- PubChem: 7849365
- ChEBI: 50199
- LigandBox: D02306
- NIKKAJI: J283.181C
